MNXR182688: TRANS-RXNAVI-27173.ce.brachyexp.NICOTINAMIDE_RIBOSE_NICOTINAMIDE_RIBOSE

Reaction: PMF (MNXM01) [side 1] + beta-nicotinamide D-riboside (MNXM1101283) [side 1] = PMF (MNXM01) [side 2] + beta-nicotinamide D-riboside (MNXM1101283) [side 2]
Mass and charge balanced. Transport between compartments.
Compounds:
- PMF (MNXM01; mnx:PMF), H, charge 1, SMILES [H+]
- beta-nicotinamide D-riboside (MNXM1101283; chebi:15927), C11H15N2O5, charge 1, SMILES NC(=O)C1=C[N+]([C@@H]2O[C@H](CO)[C@@H](O)[C@H]2O)=CC=C1

The same reaction in each source database:
- ModelSEED rxn39019 (TRANS-RXNAVI-27173.ce.brachyexp.NICOTINAMIDE_RIBOSE_NICOTINAMIDE_RIBOSE): H+ [outside] + N-Ribosylnicotinamide [outside] = H+ [inside] + N-Ribosylnicotinamide [inside]
